Source: MetaCyc pathway diagram

Processes:
1. H+ + 2-carboxy-1,4-naphthoquinol + all-trans-undecaprenyl diphosphate => CO2 + DMKH2-11 + diphosphate
2. SAM + DMKH2-11 => menaquinol-11 + SAH + H+

The pathway described above is: menaquinol-11 biosynthesis

Identifier: PWY-5891
